D-galactose:oxygen 6-oxidoreductase
KEGG reaction R01098

## Equation
D-Galactose + Oxygen + H2O <=> D-Galactonate + Hydrogen peroxide

## Compounds
H2O (C00001, H2O)
Oxygen (C00007, O2)
Hydrogen peroxide (C00027, H2O2)
D-Galactose (C00124, C6H12O6)
D-Galactonate (C00880, C6H12O7)

## Substrate-product pairs
D-Galactose / D-Galactonate (RC00194)
Oxygen / Hydrogen peroxide (RC02755)

## Pathways
Galactose metabolism (map00052)
Metabolic pathways (map01100)

## Enzymes
galactose oxidase (EC 1.1.3.9)

## Orthologs
galactose oxidase (GAOA, K04618)
